rhto: Reactions with no subsystem (part 1 of 20)
Organism: Rhodotorula toruloides
2946 reactions and 324 genes.

1. 1,6-beta-glucan synthase (r_0006)
   UDP-D-glucose [cytoplasm] => (1->6)-beta-D-glucan [cell envelope] + H+ [cytoplasm] + UDP [cytoplasm]
   Genes: RHTO_00515 or RHTO_07323
   Note: Included by getModelFromHomology

2. carbohydrate pseudoreaction (r_4048)
   0.71609 (1->3)-beta-D-glucan [cell envelope] + 0.23919 (1->6)-beta-D-glucan [cell envelope] + 0.28569 glycogen [cytoplasm] + 0.68015 mannan [cytoplasm] + 0.11505 trehalose [cytoplasm] => carbohydrate [cytoplasm]
   Note: Modeling reaction

3. biomass pseudoreaction (r_4041)
   132.7 ATP + 132.7 H2O + lipid + 0.00099 riboflavin + 0.02 sulphate + 1e-06 heme a + protein + carbohydrate + RNA + DNA => 132.7 ADP + biomass + 132.7 H+ + 132.7 phosphate  (cytoplasm)
   Note: Modeling reaction

4. 3-hexaprenyl-4,5-dihydroxybenzoate hydroxylase (r_0043)
   3-hexaprenyl-4-hydroxybenzoic acid + 0.5 oxygen => 3-hexaprenyl-4,5-dihydroxybenzoic acid  (cytoplasm)
   Genes: RHTO_03202 or RHTO_04491
   Note: Included by getModelFromHomology

5. 3-hexaprenyl-4,5-dihydroxybenzoate transport (r_1100)
   3-hexaprenyl-4,5-dihydroxybenzoic acid [cytoplasm] <=> 3-hexaprenyl-4,5-dihydroxybenzoic acid [mitochondrion]
   Note: Modeling reaction required for intercellular transport, gene unknown

6. 4-aminobenzoate synthase (r_0067), EC 4.1.3.38
   4-amino-4-deoxychorismate => 4-aminobenzoate + H+ + pyruvate  (cytoplasm)
   Genes: RHTO_04877
   Note: Identified by MENECO to produce biomass components

7. 4-aminobenzoate transport (r_1605)
   4-aminobenzoate [cytoplasm] <=> 4-aminobenzoate [extracellular]
   Note: Modeling reaction required for intercellular transport, gene unknown

8. 4-aminobenzoate transport (r_1606)
   4-aminobenzoate [cytoplasm] <=> 4-aminobenzoate [mitochondrion]
   Note: Modeling reaction required for intercellular transport, gene unknown

9. D-lactate/pyruvate antiport (r_1138)
   (R)-lactate [cytoplasm] + pyruvate [mitochondrion] <=> (R)-lactate [mitochondrion] + pyruvate [cytoplasm]
   Note: Modeling reaction required for intercellular transport, gene unknown

10. pyruvate transport (r_1254)
   H+ [extracellular] + pyruvate [extracellular] <=> H+ [cytoplasm] + pyruvate [cytoplasm]
   Genes: RHTO_06945
   Note: Identified from homology to Yarrowia lipolytica

11. pyruvate transport (r_2034)
   H+ [cytoplasm] + pyruvate [cytoplasm] => H+ [mitochondrion] + pyruvate [mitochondrion]
   Genes: RHTO_02579 and RHTO_00085
   Note: Identified from homology, manual curation

12. 4-hydroxy-4-methyl-2-oxoglutarate pyruvate-lyase (pyruvate-forming) (r_4184), EC 4.1.3.17, 4.1.1.3
   4-hydroxy-4-methyl-2-oxoglutarate <=> 2 pyruvate  (cytoplasm)
   Genes: RHTO_03212
   Note: Included by getModelFromHomology

13. L-Alanine:2-oxoglutarate aminotransferase (r_4226), EC 2.6.1.2
   2-oxoglutarate + L-alanine <=> L-glutamate + pyruvate  (cytoplasm)
   Genes: RHTO_04103
   Note: Included by getModelFromHomology

14. 2-keto-4-methylthiobutyrate transamination (r_0026)
   4-methylthio-2-oxobutanoate + L-glutamate => 2-oxoglutarate + L-methionine  (cytoplasm)
   Genes: RHTO_05760 or RHTO_08045
   Note: Included by getModelFromHomology

15. taurine dioxygenase (r_1029), EC 1.14.11.-
   2-oxoglutarate + oxygen + taurine => aminoacetaldehyde + CO2 + H+ + succinate + sulphite  (cytoplasm)
   Genes: RHTO_01986 or RHTO_03416 or RHTO_06905
   Note: Included by getModelFromHomology

16. soluble fumarate reductase (r_0455), EC 1.3.1.6
   FADH2 + fumarate <=> FAD + succinate  (cytoplasm)
   Genes: RHTO_01560 or RHTO_05714
   Note: Included by getModelFromHomology

17. fumarate reductase (FMN) (r_1000), EC 1.3.1.6
   FMNH2 + fumarate <=> FMN + succinate  (cytoplasm)
   Genes: RHTO_01560 or RHTO_05714
   Note: Included by getModelFromHomology

18. succinate transport (r_1264)
   phosphate [mitochondrion] + succinate [cytoplasm] => phosphate [cytoplasm] + succinate [mitochondrion]
   Genes: RHTO_03015 or RHTO_06493
   Note: Included by getModelFromHomology

19. fumarate reductase (r_0454), EC 1.3.1.6
   FADH2 + fumarate <=> FAD + succinate  (mitochondrion)
   Genes: RHTO_01560 or RHTO_05714
   Note: Included by getModelFromHomology

20. succinate-fumarate transport (r_1265)
   fumarate [mitochondrion] + succinate [cytoplasm] => fumarate [cytoplasm] + succinate [mitochondrion]
   Genes: RHTO_05007
   Note: Included by getModelFromHomology

21. formate transport (r_1796)
   fumarate [extracellular] <=> fumarate [cytoplasm]
   Note: Modeling reaction required for intercellular transport, gene unknown

22. succinate transport (r_2057)
   succinate [extracellular] <=> succinate [cytoplasm]
   Note: Modeling reaction required for intercellular transport, gene unknown

23. O-Succinyl-L-homoserine succinate-lyase (deaminating; 2-oxobutanoate-forming) (r_4274), EC 2.5.1.48
   H2O + O-succinyl-L-homoserine <=> 2-oxobutanoate + ammonium + H+ + succinate  (cytoplasm)
   Genes: RHTO_00815
   Note: Included by getModelFromHomology

24. 2-oxobutanoate transporter (r_1585)
   2-oxobutanoate [cytoplasm] <=> 2-oxobutanoate [mitochondrion]
   Note: Modeling reaction required for intercellular transport, gene unknown

25. sulfite transport (r_1267)
   sulphite [cytoplasm] => sulphite [extracellular]
   Genes: RHTO_07681
   Note: Included by getModelFromHomology

26. 2-oxoadipate and 2-oxoglutarate transport (r_1099)
   2-oxoadipic acid [mitochondrion] + 2-oxoglutarate [cytoplasm] <=> 2-oxoadipic acid [cytoplasm] + 2-oxoglutarate [mitochondrion]
   Genes: RHTO_03731
   Note: Included by getModelFromHomology

27. AKG transporter, mitochonrial (r_1112)
   2-oxoglutarate [cytoplasm] + citrate [mitochondrion] <=> 2-oxoglutarate [mitochondrion] + citrate [cytoplasm]
   Genes: RHTO_05609 or RHTO_08140
   Note: Included by getModelFromHomology

28. oxoglutarate/malate exchange (r_2132)
   (S)-malate [cytoplasm] + 2-oxoglutarate [mitochondrion] => (S)-malate [mitochondrion] + 2-oxoglutarate [cytoplasm]
   Genes: RHTO_03731
   Note: Included by getModelFromHomology

29. citrate transport (r_1126)
   (S)-malate [mitochondrion] + citrate [cytoplasm] <=> (S)-malate [cytoplasm] + citrate [mitochondrion]
   Genes: RHTO_03384
   Note: Included by getModelFromHomology

30. malate transport (r_1226)
   (S)-malate [cytoplasm] + phosphate [mitochondrion] => (S)-malate [mitochondrion] + phosphate [cytoplasm]
   Genes: RHTO_03015 or RHTO_06493
   Note: Included by getModelFromHomology

31. alpha-ketoglutarate/malate transporter (r_1652)
   (S)-malate [extracellular] + 2-oxoglutarate [cytoplasm] <=> (S)-malate [cytoplasm] + 2-oxoglutarate [extracellular]
   Note: Modeling reaction required for intercellular transport, gene unknown

32. citrate/malate antiport (r_1689)
   (S)-malate [cytoplasm] + citrate [peroxisome] <=> (S)-malate [peroxisome] + citrate [cytoplasm]
   Note: Modeling reaction required for intercellular transport, gene unknown

33. malate/oxaloacetate shuttle (r_1930)
   (S)-malate [peroxisome] + oxaloacetate [cytoplasm] <=> (S)-malate [cytoplasm] + oxaloacetate [peroxisome]
   Note: Modeling reaction required for intercellular transport, gene unknown

34. L-malate transport (r_1901)
   (S)-malate [extracellular] <=> (S)-malate [cytoplasm]
   Note: Modeling reaction required for intercellular transport, gene unknown

35. citrate transport (r_1127)
   citrate [cytoplasm] + phosphoenolpyruvate [mitochondrion] <=> citrate [mitochondrion] + phosphoenolpyruvate [cytoplasm]
   Genes: RHTO_03384
   Note: Included by getModelFromHomology

36. citrate transport (r_1128)
   citrate [cytoplasm] + isocitrate [mitochondrion] <=> citrate [mitochondrion] + isocitrate [cytoplasm]
   Genes: RHTO_03384
   Note: Included by getModelFromHomology

37. citrate hydroxymutase (r_4262), EC 4.2.1.-
   citrate <=> isocitrate  (mitochondrion)
   Genes: RHTO_00539 or RHTO_08030
   Note: Included by getModelFromHomology

38. citrate/isocitrate antiport (r_1688)
   citrate [cytoplasm] + isocitrate [peroxisome] <=> citrate [peroxisome] + isocitrate [cytoplasm]
   Note: Modeling reaction required for intercellular transport, gene unknown

39. citrate transport (r_1686)
   citrate [extracellular] <=> citrate [cytoplasm]
   Note: Modeling reaction required for intercellular transport, gene unknown

40. 2-oxoglutarate transport (r_1588)
   2-oxoglutarate [extracellular] <=> 2-oxoglutarate [cytoplasm]
   Note: Modeling reaction required for intercellular transport, gene unknown

41. 2-oxoglutarate transport (r_1587)
   2-oxoglutarate [cytoplasm] <=> 2-oxoglutarate [nucleus]
   Note: Modeling reaction required for intercellular transport, gene unknown

42. AKG transporter, peroxisome (r_1647)
   2-oxoglutarate [cytoplasm] <=> 2-oxoglutarate [peroxisome]
   Note: Modeling reaction required for intercellular transport, gene unknown

43. Deaminated glutathione amidase (dGSH amidase) (EC 3.5.1.-) (Nitrilase homolog 1) (r_4260)
   H2O + N-(4-oxoglutarate)-L-cysteinylglycine <=> 2-oxoglutarate + L-cysteinylglycine  (cytoplasm)
   Genes: RHTO_04812
   Note: Included by getModelFromHomology

44. Monoamide of a dicarboxylic acid amidohydrolase (r_4336), EC 3.5.1.3
   H2O + 2-Oxoglutaramate <=> 2-oxoglutarate + ammonium  (cytoplasm)
   Genes: RHTO_07050
   Note: Included by getModelFromHomology

45. L-cysteinylglycine dipeptidase (r_4214), EC 3.4.13.-
   H2O + L-cysteinylglycine <=> L-cysteine + L-glycine  (cytoplasm)
   Genes: RHTO_06921
   Note: Included by getModelFromHomology

46. L-cystine transport (r_1192)
   H+ [extracellular] + L-cysteine [extracellular] <=> H+ [cytoplasm] + L-cysteine [cytoplasm]
   Genes: RHTO_00393 or RHTO_00398 or RHTO_01079 or RHTO_01344 or RHTO_01346 or RHTO_02350 or RHTO_07341 or RHTO_07825 or RHTO_07915
   Note: Included by getModelFromHomology

47. glycine transport (r_1173)
   H+ [extracellular] + L-glycine [extracellular] <=> H+ [cytoplasm] + L-glycine [cytoplasm]
   Genes: RHTO_00393 or RHTO_00398 or RHTO_01079 or RHTO_01344 or RHTO_01346 or RHTO_02350 or RHTO_03793 or RHTO_07341 or RHTO_07825 or RHTO_07915
   Note: Included by getModelFromHomology

48. glycine transport (r_1811)
   L-glycine [cytoplasm] <=> L-glycine [mitochondrion]
   Note: Modeling reaction required for intercellular transport, gene unknown

49. Cys-Gly metallodipeptidase DUG1 (EC 3.4.13.-) (Deficient in utilization of glutathione protein 1) (GSH degradosomal complex subunit DUG1) (r_4215)
   H2O + R-S-Cysteinylglycine <=> L-glycine + S-Substituted L-cysteine  (cytoplasm)
   Genes: RHTO_06921
   Note: Included by getModelFromHomology

50. D-aminoacyl-tRNA deacylase (DTD) (EC 3.1.1.96) (D-tyrosyl-tRNA(Tyr) deacylase) (Gly-tRNA(Ala) deacylase) (EC 3.1.1.-) (r_4218)
   H2O + Glycyl-tRNA(Ala) <=> L-glycine + tRNA(Ala)  (cytoplasm)
   Genes: RHTO_05018
   Note: Included by getModelFromHomology

51. Thiamine thiazole synthase (Thiazole biosynthetic enzyme) (r_4252)
   L-glycine + NAD + Sulfur donor <=> 3 H2O + nicotinamide + ADP-5-ethyl-4-methylthiazole-2-carboxylate  (cytoplasm)
   Genes: RHTO_05679
   Note: Included by getModelFromHomology

52. nicotinamide N-methyltransferase (r_0782), EC 2.1.1.-
   nicotinamide + S-adenosyl-L-methionine => 1-methylnicotinamide + S-adenosyl-L-homocysteine  (cytoplasm)
   Genes: RHTO_06308
   Note: Included by getModelFromHomology

53. S-adenosyl-L-homocysteine transport (r_2042)
   S-adenosyl-L-homocysteine [cytoplasm] <=> S-adenosyl-L-homocysteine [mitochondrion]
   Note: Modeling reaction required for intercellular transport, gene unknown

54. S-adenosyl-L-homocysteine transport, cytoplasm-ER membrane (r_3548)
   S-adenosyl-L-homocysteine [cytoplasm] <=> S-adenosyl-L-homocysteine [endoplasmic reticulum membrane]
   Note: Modeling reaction required for intercellular transport, gene unknown

55. S-Adenosyl-L-methionine:protein-C-terminal-S-farnesyl-L-cysteine O-methyltransferase (r_4233), EC 2.1.1.100
   S-adenosyl-L-methionine + Protein C-terminal S-farnesyl-L-cysteine <=> S-adenosyl-L-homocysteine + Protein C-terminal S-farnesyl-L-cysteine methyl ester  (cytoplasm)
   Genes: RHTO_04658
   Note: Included by getModelFromHomology

56. S-adenosyl-L-methionine:carnosine N-methyltransferase (r_4312), EC 2.1.1.22
   S-adenosyl-L-methionine + carnosine <=> H+ + S-adenosyl-L-homocysteine + anserine  (cytoplasm)
   Genes: RHTO_05909
   Note: Included by getModelFromHomology

57. nicotinamide diffusion (r_1966)
   nicotinamide [cytoplasm] <=> nicotinamide [nucleus]
   Note: Modeling reaction required for intercellular transport, gene unknown

58. Deaminated glutathione amidase (dGSH amidase) (EC 3.5.1.-) (Nitrilase homolog 1) (r_4261)
   H2O + N-(4-oxoglutarate)-L-cysteinylglycine <=> 2-oxoglutarate + L-cysteinylglycine  (mitochondrion)
   Genes: RHTO_04812
   Note: Included by getModelFromHomology

59. L-methionine transport (r_1214)
   H+ [extracellular] + L-methionine [extracellular] <=> H+ [cytoplasm] + L-methionine [cytoplasm]
   Genes: RHTO_00393 or RHTO_00398 or RHTO_01079 or RHTO_01344 or RHTO_01346 or RHTO_02350 or RHTO_07341 or RHTO_07825 or RHTO_07915
   Note: Included by getModelFromHomology

60. L-methionine:thioredoxin-disulfide S-oxidoreductase (r_4186), EC 1.8.4.11
   H2O + L-methionine + TRX1 disulphide <=> TRX1 + L-methionine (S)-S-oxide  (cytoplasm)
   Genes: RHTO_00199
   Note: Included by getModelFromHomology

61. hydrogen peroxide reductase (thioredoxin) (r_0550), EC 1.11.1.15
   hydrogen peroxide + TRX1 => 2 H2O + TRX1 disulphide  (cytoplasm)
   Genes: RHTO_05117 and RHTO_03771
   Note: Included by getModelFromHomology

62. oxidized thioredoxin transport (r_1991)
   TRX1 disulphide [cytoplasm] <=> TRX1 disulphide [peroxisome]
   Note: Modeling reaction required for intercellular transport, gene unknown

63. L-methionine:oxidized-thioredoxin S-oxidoreductase (r_4202), EC 1.8.4.14
   H2O + L-methionine + TRX1 disulphide <=> TRX1 + L-Methionine S-oxide  (cytoplasm)
   Genes: RHTO_03089
   Note: Included by getModelFromHomology

64. ribonucleoside-triphosphate reductase (ATP) (r_0970)
   ATP + TRX1 => dATP + H2O + TRX1 disulphide  (cytoplasm)
   Genes: RHTO_03771
   Note: Included by getModelFromHomology

65. Inosine triphosphate pyrophosphatase (ITPase) (Inosine triphosphatase) (EC 3.6.1.9) (Hydroxylaminopurine sensitivity protein 1) (Non-canonical purine NTP pyrophosphatase) (Non-standard purine NTP pyrophosphatase) (Nucleoside-triphosphate diphosphatase) (Nucleoside-triphosphate pyrophosphatase) (NTPase) (r_4266)
   dATP + H2O => dAMP + diphosphate + H+  (cytoplasm)
   Genes: RHTO_07202
   Note: Included by getModelFromHomology

66. deoxyadenylate kinase (r_1729)
   ATP + dAMP <=> ADP + dADP  (cytoplasm)
   Genes: RHTO_04701
   Note: Included by getModelFromHomology

67. dADP transport (r_1720)
   dADP [cytoplasm] <=> dADP [nucleus]
   Note: Modeling reaction required for intercellular transport, gene unknown

68. DNA pseudoreaction (r_4050)
   0.0036 dAMP + 0.0024 dCMP + 0.0024 dGMP + 0.0036 dTMP => DNA  (cytoplasm)
   Note: Modeling reaction

69. ribonucleoside-triphosphate reductase (CTP) (r_0971)
   CTP + TRX1 => dCTP + H2O + TRX1 disulphide  (cytoplasm)
   Genes: RHTO_03771
   Note: Included by getModelFromHomology

70. ribonucleoside-triphosphate reductase (GTP) (r_0972)
   GTP + TRX1 => dGTP + H2O + TRX1 disulphide  (cytoplasm)
   Genes: RHTO_03771
   Note: Included by getModelFromHomology

71. 2'-Deoxyguanosine 5'-triphosphate diphosphohydrolase (r_4267), EC 3.6.1.19, 3.6.1.9
   dGTP + H2O => dGMP + diphosphate + H+  (cytoplasm)
   Genes: RHTO_07202
   Note: Included by getModelFromHomology

72. ribonucleoside-triphosphate reductase (UTP) (r_0973)
   UTP + TRX1 => dUTP + H2O + TRX1 disulphide  (cytoplasm)
   Genes: RHTO_03771
   Note: Included by getModelFromHomology

73. reduced thioredoxin transport (r_2037)
   TRX1 [cytoplasm] <=> TRX1 [peroxisome]
   Note: Modeling reaction required for intercellular transport, gene unknown

74. aspartate-glutamate transporter (r_1118)
   L-aspartate [mitochondrion] + L-glutamate [cytoplasm] => L-aspartate [cytoplasm] + L-glutamate [mitochondrion]
   Genes: RHTO_03731 or RHTO_04513
   Note: Included by getModelFromHomology

75. L-aspartate transport (r_1190)
   H+ [extracellular] + L-aspartate [extracellular] <=> H+ [cytoplasm] + L-aspartate [cytoplasm]
   Genes: RHTO_00393 or RHTO_00398 or RHTO_01079 or RHTO_01344 or RHTO_01346 or RHTO_02350 or RHTO_07341 or RHTO_07825 or RHTO_07915
   Note: Included by getModelFromHomology

76. aspartate-glutamate transporter (r_1659)
   L-aspartate [cytoplasm] + L-glutamate [peroxisome] <=> L-aspartate [peroxisome] + L-glutamate [cytoplasm]
   Note: Modeling reaction required for intercellular transport, gene unknown

77. L-glutamate transport (r_1194)
   L-glutamate [cytoplasm] => L-glutamate [mitochondrion]
   Genes: RHTO_03731 or RHTO_04513
   Note: Included by getModelFromHomology

78. L-glutamate transport (r_1196)
   H+ [extracellular] + L-glutamate [extracellular] <=> H+ [cytoplasm] + L-glutamate [cytoplasm]
   Genes: RHTO_00393 or RHTO_00398 or RHTO_01079 or RHTO_01344 or RHTO_01346 or RHTO_02350 or RHTO_07341 or RHTO_07825 or RHTO_07915
   Note: Included by getModelFromHomology

79. L-glutamate transport (r_1890)
   L-glutamate [cytoplasm] <=> L-glutamate [nucleus]
   Note: Modeling reaction required for intercellular transport, gene unknown

80. D-ribose 5-phosphate,D-glyceraldehyde 3-phosphate pyridoxal 5-phosphate-lyase (glutamine-hydrolyzing) (r_4211), EC 4.3.3.6, 3.5.1.2
   glyceraldehyde 3-phosphate + L-glutamine + aldehydo-D-ribose 5-phosphate <=> H+ + 3 H2O + L-glutamate + phosphate + pyridoxal 5'-phosphate  (cytoplasm)
   Genes: RHTO_04320
   Note: Included by getModelFromHomology

81. D-ribulose 5-phosphate,D-glyceraldehyde 3-phosphate pyridoxal 5-phosphate-lyase (r_4212), EC 3.5.1.2, 4.3.3.6
   D-ribulose 5-phosphate + glyceraldehyde 3-phosphate + L-glutamine <=> H+ + 3 H2O + L-glutamate + phosphate + pyridoxal 5'-phosphate  (cytoplasm)
   Genes: RHTO_04321
   Note: Included by getModelFromHomology

82. 4PP-IP5 depyrophosphorylation to IP6 (r_0073), EC 2.7.4.21, 2.7.4.24, 3.6.1.52, 3.6.1.60
   4-diphospho-1D-myo-inositol pentakisphosphate + H2O <=> 2 H+ + myo-inositol hexakisphosphate + phosphate  (cytoplasm)
   Genes: RHTO_06799
   Note: Included by getModelFromHomology

83. 6PP-IP5 depyrophosphorylation to IP6 (r_0092), EC 2.7.4.21, 2.7.4.24, 3.6.1.52, 3.6.1.60
   6-diphospho-1D-myo-inositol pentakisphosphate + H2O <=> 2 H+ + myo-inositol hexakisphosphate + phosphate  (cytoplasm)
   Genes: RHTO_06799
   Note: Included by getModelFromHomology

84. inositol hexakisphosphate transport (r_1849)
   myo-inositol hexakisphosphate [cytoplasm] <=> myo-inositol hexakisphosphate [nucleus]
   Note: Modeling reaction required for intercellular transport, gene unknown

85. 5-methylthioribose-1-phosphate isomerase (r_0087)
   S-methyl-5-thio-alpha-D-ribose 1-phosphate <=> S-methyl-5-thio-D-ribulose 1-phosphate  (cytoplasm)
   Genes: RHTO_04459
   Note: Included by getModelFromHomology

86. 5-methylthio-5-deoxy-D-ribulose 1-phosphate dehydratase (r_0086)
   S-methyl-5-thio-D-ribulose 1-phosphate => 5-(methylsulfanyl)-2,3-dioxopentyl phosphate + H2O  (cytoplasm)
   Genes: RHTO_00134
   Note: Included by getModelFromHomology

87. 5PP-IP5 pyrophosphorylation to 4,5-PP2-IP4 (r_0088), EC 2.7.4.21, 2.7.4.24
   5-diphospho-1D-myo-inositol pentakisphosphate + 2 H+ + phosphate <=> 4,5-bis(diphospho)-1D-myo-inositol tetrakisphosphate + H2O  (cytoplasm)
   Genes: RHTO_06799
   Note: Included by getModelFromHomology

88. 5PP-IP5 pyrophosphorylation to 5,6-PP2-IP4 (r_0089), EC 2.7.4.21, 2.7.4.24
   5-diphospho-1D-myo-inositol pentakisphosphate + 2 H+ + phosphate <=> 5,6-bis(diphospho)-1D-myo-inositol tetrakisphosphate + H2O  (cytoplasm)
   Genes: RHTO_06799
   Note: Included by getModelFromHomology

89. diphosphoinositol-1,3,4,6-tetrakisphosphate diphosphohydrolase (r_0357), EC 3.6.1.52, 3.6.1.60
   5,6-bis(diphospho)-1D-myo-inositol tetrakisphosphate + 3 H2O => 6 H+ + myo-inositol 1,3,4,5,6-pentakisphosphate + 3 phosphate  (cytoplasm)
   Genes: RHTO_02997
   Note: Identified from homology, manual curation

90. 1D-myo-inositol 1,3,4,5,6-pentakisphosphate diffusion (r_1560)
   myo-inositol 1,3,4,5,6-pentakisphosphate [cytoplasm] <=> myo-inositol 1,3,4,5,6-pentakisphosphate [nucleus]
   Note: Modeling reaction required for intercellular transport, gene unknown

91. dihydroneopterin monophosphate dephosphorylase (r_0348), EC 3.6.-.-
   7,8-dihydroneopterin 3'-phosphate + H2O => 7,8-dihydroneopterin + phosphate  (cytoplasm)
   Genes: RHTO_08050
   Note: Included by getModelFromHomology

92. dhnpt transport (r_1738)
   7,8-dihydroneopterin [cytoplasm] <=> 7,8-dihydroneopterin [mitochondrion]
   Note: Modeling reaction required for intercellular transport, gene unknown

93. ethyl acetate-hydrolyzing esterase (r_0369), EC 3.1.-.-
   ethyl acetate + H2O => acetate + ethanol + H+  (cytoplasm)
   Genes: RHTO_02861
   Note: Identified from homology, manual curation

94. acetate transport (r_1106)
   acetate [cytoplasm] <=> acetate [extracellular]
   Genes: RHTO_03266 or RHTO_07127
   Note: Included by getModelFromHomology

95. acetate transport (r_1635)
   acetate [cytoplasm] <=> acetate [nucleus]
   Note: Modeling reaction required for intercellular transport, gene unknown

96. ethanol transport (r_1762)
   ethanol [cytoplasm] <=> ethanol [extracellular]
   Note: Modeling reaction required for intercellular transport, gene unknown

97. ethanol transport, mitochondrial (r_1763)
   ethanol [cytoplasm] <=> ethanol [mitochondrion]
   Note: Modeling reaction required for intercellular transport, gene unknown

98. glutathione peroxidase, mitochondria (r_0484)
   2 glutathione + hydrogen peroxide <=> glutathione disulfide + 2 H2O  (mitochondrion)
   Genes: RHTO_04201
   Note: Included by getModelFromHomology

99. heme O monooxygenase (r_0530), EC 1.18.1.6
   heme o + NADH + oxygen => H2O + heme a + NAD  (mitochondrion)
   Genes: (RHTO_04491 and RHTO_03202) or RHTO_06903
   Note: Included by getModelFromHomology

100. heme a transport (r_4040)
   heme a [mitochondrion] <=> heme a [cytoplasm]
   Note: Modeling reaction required for intercellular transport, gene unknown

101. hydrogen peroxide reductase (thioredoxin) (r_0551), EC 1.11.1.15
   hydrogen peroxide + TRX1 => 2 H2O + TRX1 disulphide  (mitochondrion)
   Genes: RHTO_06930 and RHTO_05321
   Note: Included by getModelFromHomology

102. isoamyl acetate-hydrolyzing esterase (r_0656), EC 3.1.-.-
   H2O + isoamyl acetate => acetate + H+ + isoamylol  (cytoplasm)
   Genes: RHTO_02861
   Note: Identified from homology, manual curation

103. isoamyl alcohol transport (r_1863)
   isoamylol [cytoplasm] <=> isoamylol [extracellular]
   Note: Modeling reaction required for intercellular transport, gene unknown

104. isoamyl alcohol transport (r_1864)
   isoamylol [cytoplasm] <=> isoamylol [mitochondrion]
   Note: Modeling reaction required for intercellular transport, gene unknown

105. isobutyl acetate-hydrolyzing esterase (r_0657), EC 3.1.-.-
   H2O + isobutyl acetate => acetate + H+ + isobutanol  (cytoplasm)
   Genes: RHTO_02861
   Note: Identified from homology, manual curation

106. isobutyl alcohol transport (r_1868)
   isobutanol [cytoplasm] <=> isobutanol [extracellular]
   Note: Modeling reaction required for intercellular transport, gene unknown

107. isobutyl alcohol transport (r_1869)
   isobutanol [cytoplasm] <=> isobutanol [mitochondrion]
   Note: Modeling reaction required for intercellular transport, gene unknown

108. L-asparaginase (r_0680), EC 3.5.1.1
   H2O + L-asparagine => ammonium + L-aspartate  (extracellular)
   Genes: RHTO_01855 or RHTO_07901
   Note: Included by getModelFromHomology

109. lactaldehyde dehydrogenase (r_0696)
   (S)-lactaldehyde + H2O + NAD => (S)-lactate + 2 H+ + NADH  (cytoplasm)
   Genes: RHTO_03406
   Note: Included by getModelFromHomology

110. L-lactate transport (r_1206)
   (S)-lactate [cytoplasm] <=> (S)-lactate [mitochondrion]
   Genes: RHTO_06945
   Note: Identified from homology to Yarrowia lipolytica

111. leukotriene A4 hydrolase (r_0703), EC 3.3.2.6
   H2O + leukotriene A4 <=> (5S,6S)-di-HETE  (cytoplasm)
   Genes: RHTO_07641
   Note: Included by getModelFromHomology

112. leukotriene A4 hydrolase (r_0704), EC 3.3.2.6
   H2O + leukotriene A4 <=> (5S,6S)-di-HETE  (nucleus)
   Genes: RHTO_07641
   Note: Included by getModelFromHomology

113. leukotriene A4 hydrolase (r_0705), EC 3.3.2.6
   H2O + leukotriene A4 <=> Delta(6)-trans,Delta(8)-cis-leukotriene B4  (cytoplasm)
   Genes: RHTO_07641
   Note: Included by getModelFromHomology

114. leukotriene A4 hydrolase (r_0706), EC 3.3.2.6
   H2O + leukotriene A4 <=> Delta(6)-trans,Delta(8)-cis-leukotriene B4  (nucleus)
   Genes: RHTO_07641
   Note: Included by getModelFromHomology

115. leukotriene A4 hydrolase (r_0707), EC 3.3.2.6
   H2O + leukotriene A4 <=> leukotriene B4  (cytoplasm)
   Genes: RHTO_07641
   Note: Included by getModelFromHomology

116. leukotriene A4 hydrolase (r_0708), EC 3.3.2.6
   H2O + leukotriene A4 <=> leukotriene B4  (nucleus)
   Genes: RHTO_07641
   Note: Included by getModelFromHomology

117. NADH dehydrogenase, cytosolic/mitochondrial (r_0770), EC 1.6.5.9
   H+ [cytoplasm] + NADH [cytoplasm] + ubiquinone-6 [mitochondrion] => NAD [cytoplasm] + ubiquinol-6 [mitochondrion]
   Genes: RHTO_00388 or RHTO_07075
   Note: Included by getModelFromHomology

118. NADH:ubiquinone oxidoreductase (r_0773), EC 1.6.5.9
   H+ + NADH + ubiquinone-6 => NAD + ubiquinol-6  (mitochondrion)
   Genes: RHTO_00388 or RHTO_07075
   Note: Included by getModelFromHomology

119. nucleoside diphosphatase (r_0791), EC 3.6.1.42
   H2O + UDP => H+ + phosphate + UMP  (Golgi)
   Genes: RHTO_03994
   Note: Included by getModelFromHomology

120. nucleoside-diphosphatase (GDP), Golgi (r_0810), EC 3.6.1.42
   GDP + H2O => GMP + H+ + phosphate  (Golgi)
   Genes: RHTO_03994
   Note: Included by getModelFromHomology

121. GDP-mannose antiport (r_1165)
   GDP-alpha-D-mannose [cytoplasm] + GMP [Golgi] => GDP-alpha-D-mannose [Golgi] + GMP [cytoplasm]
   Genes: RHTO_04948
   Note: Included by getModelFromHomology

122. GDP-alpha-D-mannose transport (r_1803)
   GDP-alpha-D-mannose [cytoplasm] <=> GDP-alpha-D-mannose [Golgi]
   Note: Modeling reaction required for intercellular transport, gene unknown

123. 5'-nucleotidase (GMP) (r_1619)
   GMP + H2O => guanosine + phosphate  (cytoplasm)
   Genes: RHTO_07849
   Note: Included by getModelFromHomology

124. guanosine transport (r_1822)
   guanosine [cytoplasm] => guanosine [mitochondrion]
   Note: Modeling reaction required for intercellular transport, gene unknown

125. RNA pseudoreaction (r_4049)
   0.042167 AMP + 0.040975 CMP + 0.042167 GMP + 0.054908 UMP => RNA  (cytoplasm)
   Note: Modeling reaction

126. taurcholate via ABC system (r_1028)
   ATP [cytoplasm] + H2O [cytoplasm] + taurocholic acid [cytoplasm] => ADP [cytoplasm] + H+ [cytoplasm] + phosphate [cytoplasm] + taurocholic acid [vacuole]
   Genes: RHTO_03557 or RHTO_05437
   Note: Included by getModelFromHomology

127. (R)-mevalonate transport (r_1096)
   (R)-mevalonate [extracellular] <=> (R)-mevalonate [cytoplasm]
   Note: Modeling reaction required for intercellular transport, gene unknown

128. (R,R)-butanediol transport (r_1097)
   (R,R)-2,3-butanediol [cytoplasm] <=> (R,R)-2,3-butanediol [extracellular]
   Note: Modeling reaction required for intercellular transport, gene unknown

129. 4-aminobutyrate transport (r_1101)
   gamma-aminobutyrate [extracellular] + H+ [extracellular] => gamma-aminobutyrate [cytoplasm] + H+ [cytoplasm]
   Genes: RHTO_00393 or RHTO_00398 or RHTO_01344 or RHTO_01346 or RHTO_03793 or RHTO_07341 or RHTO_07915
   Note: Included by getModelFromHomology

130. 4-aminobutyrate transport (r_1608)
   gamma-aminobutyrate [cytoplasm] <=> gamma-aminobutyrate [mitochondrion]
   Note: Modeling reaction required for intercellular transport, gene unknown

131. 4-Aminobutyraldehyde:NAD+ oxidoreductase (r_4292), EC 1.2.1.3
   4-aminobutanal + H2O + NADP(+) <=> gamma-aminobutyrate + 2 H+ + NADPH  (cytoplasm)
   Genes: RHTO0S_21e01882g or RHTO_05680
   Note: Included by getModelFromHomology

132. 5-aminolevulinate transport (r_1102)
   5-aminolevulinate [extracellular] + H+ [extracellular] => 5-aminolevulinate [cytoplasm] + H+ [cytoplasm]
   Genes: RHTO_05452
   Note: Identified from homology, manual curation

133. 5-aminolevulinate transport (r_1622)
   5-aminolevulinate [cytoplasm] <=> 5-aminolevulinate [mitochondrion]
   Note: Modeling reaction required for intercellular transport, gene unknown

134. 5-formyltetrahydrofolic acid transport (r_1103)
   5-formyltetrahydrofolic acid [extracellular] <=> 5-formyltetrahydrofolic acid [cytoplasm]
   Note: Modeling reaction required for intercellular transport, gene unknown

135. 5-formyltetrahydrofolate:10-formyltetrahydrofolate isomerase (r_1624)
   5-formyltetrahydrofolic acid + ATP + H2O => 10-formyl-THF + ADP + H+ + phosphate  (cytoplasm)
   Genes: RHTO_04964
   Note: Included by getModelFromHomology

136. 8-Amino-7-oxononanoate transport (r_1104)
   8-amino-7-oxononanoate [extracellular] + H+ [extracellular] <=> 8-amino-7-oxononanoate [cytoplasm] + H+ [cytoplasm]
   Genes: RHTO_05288
   Note: Included by getModelFromHomology

137. acetic ester transport (r_1107)
   ethyl acetate [cytoplasm] => ethyl acetate [extracellular]
   Note: Modeling reaction required for intercellular transport, gene unknown

138. adenine transport (r_1108)
   adenine [extracellular] + H+ [extracellular] => adenine [cytoplasm] + H+ [cytoplasm]
   Genes: RHTO_07997
   Note: Identified from homology to Yarrowia lipolytica

139. adenine transport (r_1640)
   adenine [cytoplasm] <=> adenine [mitochondrion]
   Note: Modeling reaction required for intercellular transport, gene unknown

140. adenosine transport (r_1109)
   adenosine [extracellular] + H+ [extracellular] => adenosine [cytoplasm] + H+ [cytoplasm]
   Genes: RHTO_06628
   Note: Included by getModelFromHomology

141. ADP/ATP transporter (r_1110)
   ADP [cytoplasm] + ATP [mitochondrion] <=> ADP [mitochondrion] + ATP [cytoplasm]
   Genes: RHTO_05106
   Note: Included by getModelFromHomology

142. ADP/ATP transporter (r_1111)
   ADP [peroxisome] + ATP [cytoplasm] + H+ [peroxisome] => ADP [cytoplasm] + ATP [peroxisome] + H+ [cytoplasm]
   Genes: RHTO_01206
   Note: Included by getModelFromHomology

143. allantoate uniport (r_1113)
   allantoate [extracellular] => allantoate [cytoplasm]
   Genes: RHTO_02354 or RHTO_02355 or RHTO_06764
   Note: Included by getModelFromHomology

144. allantoin uniport (r_1114)
   allantoin [extracellular] => allantoin [cytoplasm]
   Genes: RHTO_01705
   Note: Included by getModelFromHomology

145. ammonia transport (r_1115)
   ammonium [extracellular] <=> ammonium [cytoplasm]
   Genes: RHTO_01680 or RHTO_01846
   Note: Included by getModelFromHomology

146. AMP/ATP transporter (r_1116)
   AMP [peroxisome] + ATP [cytoplasm] + H+ [peroxisome] => AMP [cytoplasm] + ATP [peroxisome] + H+ [cytoplasm]
   Genes: RHTO_01206
   Note: Included by getModelFromHomology

147. biotin uptake (r_1119)
   biotin [extracellular] + H+ [extracellular] => biotin [cytoplasm] + H+ [cytoplasm]
   Genes: RHTO_04753
   Note: Identified from homology, manual curation

148. coenzyme A transport (r_1129)
   CoA [cytoplasm] => CoA [mitochondrion]
   Genes: RHTO_00448
   Note: Included by getModelFromHomology

149. CTP transport (r_1130)
   CMP [mitochondrion] + CTP [cytoplasm] + H+ [cytoplasm] => CMP [cytoplasm] + CTP [mitochondrion] + H+ [mitochondrion]
   Genes: RHTO_04787
   Note: Included by getModelFromHomology

150. CTP transport, mitochondrion-mitochondrial membrane (r_3960)
   CTP [mitochondrion] <=> CTP [mitochondrial membrane]
   Note: Modeling reaction required for intercellular transport, gene unknown

151. CDP-diacylglycerol syntase (1-16:0, 2-18:1), mitochondrial membrane (t_0313)
   CTP + H+ + phosphatidate (1-16:0, 2-18:1) <=> CDP-diacylglycerol (1-16:0, 2-18:1, 3-16:0) + diphosphate  (mitochondrial membrane)
   Genes: RHTO_01718

152. CDP-diacylglycerol syntase (1-18:0, 2-18:1), mitochondrial membrane (t_0314)
   phosphatidate (1-18:0, 2-18:1) + CTP + H+ <=> CDP-diacylglycerol (1-18:0, 2-18:1, 3-16:0) + diphosphate  (mitochondrial membrane)
   Genes: RHTO_01718

153. CDP-diacylglycerol syntase (1-18:1, 2-18:1), mitochondrial membrane (t_0315)
   phosphatidate (1-18:1, 2-18:1) + CTP + H+ <=> CDP-diacylglycerol (1-18:1, 2-18:1, 3-16:0) + diphosphate  (mitochondrial membrane)
   Genes: RHTO_01718

154. CDP-diacylglycerol syntase (1-18:2, 2-18:1), mitochondrial membrane (t_0316)
   phosphatidate (1-18:2, 2-18:1) + CTP + H+ <=> CDP-diacylglycerol (1-18:2, 2-18:1, 3-16:0) + diphosphate  (mitochondrial membrane)
   Genes: RHTO_01718

155. CDP-diacylglycerol syntase (1-18:3, 2-18:1), mitochondrial membrane (t_0317)
   phosphatidate (1-18:3, 2-18:1) + CTP + H+ <=> CDP-diacylglycerol (1-18:3, 2-18:1, 3-16:0) + diphosphate  (mitochondrial membrane)
   Genes: RHTO_01718

156. CDP-diacylglycerol syntase (1-16:0, 2-18:2), mitochondrial membrane (t_0318)
   phosphatidate (1-16:0, 2-18:2) + CTP + H+ <=> CDP-diacylglycerol (1-16:0, 2-18:2, 3-16:0) + diphosphate  (mitochondrial membrane)
   Genes: RHTO_01718

157. CDP-diacylglycerol syntase (1-18:0, 2-18:2), mitochondrial membrane (t_0319)
   phosphatidate (1-18:0, 2-18:2) + CTP + H+ <=> CDP-diacylglycerol (1-18:0, 2-18:2, 3-16:0) + diphosphate  (mitochondrial membrane)
   Genes: RHTO_01718

158. CDP-diacylglycerol syntase (1-18:2, 2-18:2), mitochondrial membrane (t_0320)
   phosphatidate (1-18:2, 2-18:2) + CTP + H+ <=> CDP-diacylglycerol (1-18:2, 2-18:2, 3-16:0) + diphosphate  (mitochondrial membrane)
   Genes: RHTO_01718

159. CDP-diacylglycerol syntase (1-18:3, 2-18:2), mitochondrial membrane (t_0321)
   phosphatidate (1-18:3, 2-18:2) + CTP + H+ <=> CDP-diacylglycerol (1-18:3, 2-18:2, 3-16:0) + diphosphate  (mitochondrial membrane)
   Genes: RHTO_01718

160. CDP-diacylglycerol syntase (1-16:0, 2-18:3), mitochondrial membrane (t_0322)
   phosphatidate (1-16:0, 2-18:3) + CTP + H+ <=> CDP-diacylglycerol (1-16:0, 2-18:3, 3-16:0) + diphosphate  (mitochondrial membrane)
   Genes: RHTO_01718

161. CDP-diacylglycerol syntase (1-18:0, 2-18:3), mitochondrial membrane (t_0323)
   phosphatidate (1-18:0, 2-18:3) + CTP + H+ <=> CDP-diacylglycerol (1-18:0, 2-18:3, 3-16:0) + diphosphate  (mitochondrial membrane)
   Genes: RHTO_01718

162. CDP-diacylglycerol syntase (1-18:3, 2-18:3), mitochondrial membrane (t_0324)
   phosphatidate (1-18:3, 2-18:3) + CTP + H+ <=> CDP-diacylglycerol (1-18:3, 2-18:3, 3-16:0) + diphosphate  (mitochondrial membrane)
   Genes: RHTO_01718

163. CDP-diacylglycerol syntase (1-18:0, 2-18:1), mitochondrial membrane (t_0325)
   phosphatidate (1-18:0, 2-18:1) + CTP + H+ <=> CDP-diacylglycerol (1-18:0, 2-18:1, 3-18:0) + diphosphate  (mitochondrial membrane)
   Genes: RHTO_01718

164. CDP-diacylglycerol syntase (1-18:1, 2-18:1), mitochondrial membrane (t_0326)
   phosphatidate (1-18:1, 2-18:1) + CTP + H+ <=> CDP-diacylglycerol (1-18:1, 2-18:1, 3-18:0) + diphosphate  (mitochondrial membrane)
   Genes: RHTO_01718

165. CDP-diacylglycerol syntase (1-18:2, 2-18:1), mitochondrial membrane (t_0327)
   phosphatidate (1-18:2, 2-18:1) + CTP + H+ <=> CDP-diacylglycerol (1-18:2, 2-18:1, 3-18:0) + diphosphate  (mitochondrial membrane)
   Genes: RHTO_01718

166. CDP-diacylglycerol syntase (1-18:3, 2-18:1), mitochondrial membrane (t_0328)
   phosphatidate (1-18:3, 2-18:1) + CTP + H+ <=> CDP-diacylglycerol (1-18:3, 2-18:1, 3-18:0) + diphosphate  (mitochondrial membrane)
   Genes: RHTO_01718

167. CDP-diacylglycerol syntase (1-18:0, 2-18:2), mitochondrial membrane (t_0329)
   phosphatidate (1-18:0, 2-18:2) + CTP + H+ <=> CDP-diacylglycerol (1-18:0, 2-18:2, 3-18:0) + diphosphate  (mitochondrial membrane)
   Genes: RHTO_01718

168. CDP-diacylglycerol syntase (1-18:2, 2-18:2), mitochondrial membrane (t_0330)
   phosphatidate (1-18:2, 2-18:2) + CTP + H+ <=> CDP-diacylglycerol (1-18:2, 2-18:2, 3-18:0) + diphosphate  (mitochondrial membrane)
   Genes: RHTO_01718

169. CDP-diacylglycerol syntase (1-18:3, 2-18:2), mitochondrial membrane (t_0331)
   phosphatidate (1-18:3, 2-18:2) + CTP + H+ <=> CDP-diacylglycerol (1-18:3, 2-18:2, 3-18:0) + diphosphate  (mitochondrial membrane)
   Genes: RHTO_01718

170. CDP-diacylglycerol syntase (1-18:0, 2-18:3), mitochondrial membrane (t_0332)
   phosphatidate (1-18:0, 2-18:3) + CTP + H+ <=> CDP-diacylglycerol (1-18:0, 2-18:3, 3-18:0) + diphosphate  (mitochondrial membrane)
   Genes: RHTO_01718

171. CDP-diacylglycerol syntase (1-18:3, 2-18:3), mitochondrial membrane (t_0333)
   phosphatidate (1-18:3, 2-18:3) + CTP + H+ <=> CDP-diacylglycerol (1-18:3, 2-18:3, 3-18:0) + diphosphate  (mitochondrial membrane)
   Genes: RHTO_01718

172. CDP-diacylglycerol syntase (1-18:1, 2-18:1), mitochondrial membrane (t_0334)
   phosphatidate (1-18:1, 2-18:1) + CTP + H+ <=> CDP-diacylglycerol (1-18:1, 2-18:1, 3-18:1) + diphosphate  (mitochondrial membrane)
   Genes: RHTO_01718